Organism: Vibrio parahaemolyticus serotype O3:K6 (strain RIMD 2210633)

Sub-pathway: 5-aminolevulinate from L-glutamyl-tRNA(Glu)
Step 1 of 2: Glutamyl-tRNA reductase, gene hemA (VP0742), UniProt Q87RN5, EC 1.2.1.70
  (S)-4-amino-5-oxopentanoate + tRNA(Glu) + NADP(+) = L-glutamyl-tRNA(Glu) + NADPH + H(+) [RHEA:12344]
  Evidence for the pathway: by sequence model
Step 2 of 2: Glutamate-1-semialdehyde 2,1-aminomutase, gene hemL (VP2475), UniProt Q87LY3, EC 5.4.3.8
  (S)-4-amino-5-oxopentanoate = 5-aminolevulinate [RHEA:14265]
  Cofactors: pyridoxal 5'-phosphate
  Location: Cytoplasm
  Evidence for the pathway: by sequence model

Sub-pathway: coproporphyrinogen-III from 5-aminolevulinate
Step 2 of 4: Porphobilinogen deaminase, gene hemC (VP2988), UniProt Q87KI9, EC 2.5.1.61
  4 porphobilinogen + H2O = hydroxymethylbilane + 4 NH4(+) [RHEA:13185]
  Cofactors: dipyrromethane
  Function: Tetrapolymerization of the monopyrrole PBG into the hydroxymethylbilane pre-uroporphyrinogen in several discrete steps.
  Evidence for the pathway: by sequence model
Step 4 of 4: Uroporphyrinogen decarboxylase, gene hemE (VP2916), UniProt Q87KR0, EC 4.1.1.37
  uroporphyrinogen III + 4 H(+) = coproporphyrinogen III + 4 CO2 [RHEA:19865]
  Location: Cytoplasm
  Function: Catalyzes the decarboxylation of four acetate groups of uroporphyrinogen-III to yield coproporphyrinogen-III.
  Evidence for the pathway: by sequence model

Sub-pathway: protoporphyrinogen-IX from coproporphyrinogen-III (O2 route)
Step 1 of 1: Oxygen-dependent coproporphyrinogen-III oxidase, gene hemF (VP3034), UniProt Q87KE3, EC 1.3.3.3
  coproporphyrinogen III + O2 + 2 H(+) = protoporphyrinogen IX + 2 CO2 + 2 H2O [RHEA:18257]
  Cofactors: a divalent metal cation
  Location: Cytoplasm
  Function: Involved in the heme biosynthesis. Catalyzes the aerobic oxidative decarboxylation of propionate groups of rings A and B of coproporphyrinogen-III to yield the vinyl groups in protoporphyrinogen-IX.
  Evidence for the pathway: by sequence model

Pathway: protoporphyrin-IX biosynthesis (porphyrin-containing compound metabolism) in Vibrio parahaemolyticus serotype O3:K6 (strain RIMD 2210633).
